Relations of Homo sapiens APRT in HumanCyc, through Pathway Commons
The pairs below are inferred automatically from reactions and complexes. Any citations are for those, not for the pair itself.

APRT catalyses a step that follows the step catalysed by ALKBH1 [PMID 7056730]; ALKBH3 [PMID 7056730]; ALKBH4 [PMID 7056730]; ALKBH5 [PMID 7056730]; ALKBH7 [PMID 7056730]; MTAP [PMID 457664, 865583, 1746557, 2543672, 3091600, 3343350 and 10 more]; PRPS1 [PMID 457664, 865583, 1746557, 3343350, 4328836, 7056730 and 6 more]; PRPS1L1 [PMID 457664, 865583, 1746557, 3343350, 4328836, 7056730 and 3 more]; PRPS2 [PMID 457664, 865583, 1746557, 3343350, 4328836, 7056730 and 6 more]; UCKL1 [PMID 7056730].
APRT catalyses a step that precedes the step catalysed by AMPD1 [PMID 457664, 1400401, 1429593, 2345176, 7056730, 9857047 and 3 more]; AMPD2 [PMID 457664, 1400401, 1429593, 2345176, 7056730, 7646062 and 5 more]; AMPD3 [PMID 457664, 1400401, 1429593, 2345176, 7056730, 9857047 and 3 more]; NT5C1A [PMID 7056730, 8967393, 11133996]; NT5C1B [PMID 457664, 7056730, 11690631, 12750059, 18399692]; NT5C2 [PMID 7056730, 11133996, 14674717, 15196008]; NT5C3A [PMID 7056730]; NT5E [PMID 7056730].